Schematic representation reveals that kaempferol regulated metabolism disorder and cellular dysregulation in the retinal injury of DR, via downregulating P21/Thioredoxin pathway
Deciphering the therapeutic mechanism of kaempferol in diabetic retinopathy via the P21/Thioredoxin axis. Shuyan Zhang, et al. Mol Cell Biochem. 2025 Oct 23;481(1). PMC12906542, F10

Schematic representation reveals that kaempferol regulated metabolism disorder and cellular dysregulation in the retinal injury of DR, via downregulating P21/Thioredoxin pathway. TRX Thioredoxin
